Rapamycin-sensitive TOR signaling in the control of cell growth
Activation of the RAS/Cyclic AMP Pathway Suppresses a TOR Deficiency in Yeast. Tobias Schmelzle, et al. Mol Cell Biol. 2004 Jan;24(1):338-351. PMC303340, F8

Model of rapamycin-sensitive TOR signaling in the control of cell growth. Rapamycin-sensitive TOR signaling bifurcates into two separate effector pathways, TAP42/SIT4 and RAS/cAMP/PKA. Each effector pathway controls a specific subset of TOR readouts. For details, see Discussion.
